RHEA:63380: a 1-O-alkyl-2-acetyl-sn-glycero-3-phosphocholine + H2O = a 1-O-alkyl-2-acetyl-sn-glycerol + phosphocholine + H(+)

Left side:
- a 1-O-alkyl-2-acetyl-sn-glycero-3-phosphocholine [2-acetyl-1-alkyl-sn-glycero-3-phosphocholine]: CHEBI:36707; formula C10H21NO7PR, charge 0; SMILES *OC[C@H](COP(=O)([O-])OCC[N+](C)(C)C)OC(C)=O
- H2O [water]: CHEBI:15377; formula H2O, charge 0; SMILES O
Right side:
- a 1-O-alkyl-2-acetyl-sn-glycerol [1-alkyl-2-acetyl-sn-glycerol]: CHEBI:16291; formula C5H9O4R, charge 0; SMILES *OC[C@H](CO)OC(C)=O
- phosphocholine [choline phosphate(1−)]: CHEBI:295975; formula C5H13NO4P, charge -1; SMILES C[N+](C)(C)CCOP(=O)([O-])[O-]
- H(+) [hydron]: CHEBI:15378; formula H, charge 1; SMILES [H+]
Reaction SMILES (left to right): *OC[C@H](COP(=O)([O-])OCC[N+](C)(C)C)OC(C)=O.[H]O[H]>>*OC[C@H](CO)OC(C)=O.C[N+](C)(C)CCOP(=O)([O-])[O-].[H+]
Status: approved, chemically balanced.
General form of 1 reaction(s):
- 1-O-octadecyl-2-acetyl-sn-glycero-3-phosphocholine + H2O = 1-O-octadecyl-2-acetyl-sn-glycerol + phosphocholine + H(+) (RHEA:63384)

Enzymes curated in Swiss-Prot (3 proteins, 3 organisms):
- Homo sapiens (Human): ENPP7, Ectonucleotide pyrophosphatase/phosphodiesterase family member 7 (Q6UWV6; physiological direction left-to-right; experimental; PMID:16255717)
- Rattus norvegicus (Rat): Enpp7, Ectonucleotide pyrophosphatase/phosphodiesterase family member 7 (Q5EZ72; physiological direction left-to-right; experimental; PMID:16255717)
- Mus musculus (Mouse): Enpp7, Ectonucleotide pyrophosphatase/phosphodiesterase family member 7 (Q3TIW9; physiological direction left-to-right; by similarity)

Literature: PMID:16255717
